Organism: Homo sapiens

Regulation collected from pathway and interaction resources:
- RBBP8 (DNA endonuclease RBBP8) activates [this complex] [SIGNOR; PMID 24832651]

Intercellular roles and location: intracellular

Target: BABAM2+BARD1+BRCA1+BRCA2+BRCC3+RAD51
Identifier: complex of P38398_P46736_P51587_Q06609_Q99728_Q9NXR7